Reaction: NADP(+) (MNXM5) + (+)-thujan-3-ol (MNXM733875) = decanal (MNXM7260) + NADPH (MNXM738702)
Not balanced or not checked.
Compounds:
- NADP(+) (MNXM5; chebi:58349), C21H25N7O17P3, charge -3, SMILES NC(=O)C1=CC=C[N+]([C@@H]2O[C@H](COP(=O)([O-])OP(=O)([O-])OC[C@H]3O[C@@H](N4C=NC5=C4N=CN=C5N)[C@H](OP(=O)([O-])[O-])[C@@H]3O)[C@@H](O)[C@H]2O)=C1
- (+)-thujan-3-ol (MNXM733875; metacycM:CPD-13995), C10H18O, charge 0, SMILES CC(C)[C@]12C[C@H](O)[C@@H](C)[C@@H]1C2
- decanal (MNXM7260; chebi:31457), C10H20O, charge 0, SMILES CCCCCCCCCC=O
- NADPH (MNXM738702; chebi:57783), C21H26N7O17P3, charge -4, SMILES NC(=O)C1=CN([C@@H]2O[C@H](COP(=O)([O-])OP(=O)([O-])OC[C@H]3O[C@@H](N4C=NC5=C4N=CN=C5N)[C@H](OP(=O)([O-])[O-])[C@@H]3O)[C@@H](O)[C@H]2O)C=CC1

The same reaction in each source database:
- ModelSEED: NADP + 3 H+ + (+)-Thujan-3-ol = NADPH + Decanal

Names: alcohol dehydrogenase [NAD(P)+]; ALCOHOL-DEHYDROGENASE-NADP+-RXN.c.metaexp.CPD-13995_CPD-8490_NADP_NADPH; alcohol dehydrogenase [NAD(P)]; alcohol:NAD(P)+ oxidoreductase; aldehyde reductase (NADPH/NADH); retinal reductase; alcohol dehydrogenase [NAD(P)(+)]
EC numbers: 1.1.1.71 (alcohol dehydrogenase [NAD(P)(+)])
Source identifiers: ModelSEED rxn35994
MetaNetX MNXR181329
